Benzo(a)pyrene (part 2 of 4)
Rattus norvegicus, Comparative Toxicogenomics Database, MeSH D001564

- Resveratrol inhibits the reaction [[Benzo(a)pyrene co-treated with 9,10-Dimethyl-1,2-benzanthracene] results in increased expression of CYP1A1 protein] (PMID 10496962)
- Staurosporine inhibits the reaction [Benzo(a)pyrene results in increased expression of CYP1A1 protein] (PMID 9395520)
- sulforaphane analog inhibits the reaction [Benzo(a)pyrene results in increased expression of CYP1A1 mRNA] (PMID 22643862)
- Sulpiride inhibits the reaction [Benzo(a)pyrene results in increased expression of CYP1A1 mRNA] (PMID 26466350)
- Tetrachlorodibenzodioxin promotes the reaction [Benzo(a)pyrene results in increased expression of CYP1A1 protein] (PMID 16198082)
- TNF inhibits the reaction [Benzo(a)pyrene results in increased expression of CYP1A1 mRNA] (PMID 25233930)
- TNF protein inhibits the reaction [Benzo(a)pyrene results in increased expression of CYP1A1 mRNA] (PMID 21745554)
- TNF protein inhibits the reaction [Benzo(a)pyrene results in increased expression of CYP1A1 protein] (PMID 21745554)
- Wortmannin inhibits the reaction [INS1 protein inhibits the reaction [Benzo(a)pyrene results in increased expression of CYP1A1 mRNA]] (PMID 26466350)
- atipamezole inhibits the reaction [Dexmedetomidine promotes the reaction [Benzo(a)pyrene results in increased expression of and results in increased activity of CYP1A2 protein]] (PMID 16510159)
- atipamezole inhibits the reaction [Dexmedetomidine promotes the reaction [Benzo(a)pyrene results in increased expression of CYP1A2 mRNA]] (PMID 16510159)
- atipamezole promotes the reaction [Benzo(a)pyrene results in increased expression of CYP1A2 mRNA] (PMID 16510159)
- atipamezole promotes the reaction [Benzo(a)pyrene results in increased expression of CYP1A2 protein] (PMID 16510159)
- [Benzo(a)pyrene co-treated with 1,2,5,6-dibenzanthracene] affects the expression of CYP1A2 mRNA (PMID 18711122)
- [Benzo(a)pyrene co-treated with benzo(b)fluoranthene] affects the expression of CYP1A2 mRNA (PMID 18711122)
- [Benzo(a)pyrene co-treated with dibenzo(a,l)pyrene] affects the expression of CYP1A2 mRNA (PMID 18711122)
- [Benzo(a)pyrene co-treated with fluoranthene] affects the expression of CYP1A2 mRNA (PMID 18711122)
- Benzo(a)pyrene inhibits the reaction [Tetrachlorodibenzodioxin results in increased activity of CYP1A2 protein] (PMID 18493746)
- Benzo(a)pyrene results in increased expression of and results in increased activity of CYP1A2 protein (PMID 16510159, 22785257)
- [chrysene co-treated with Benzo(a)pyrene co-treated with benz(a)anthracene co-treated with benzo(b)fluoranthene] results in increased expression of CYP1A2 mRNA (PMID 37189300)
- [chrysene co-treated with Benzo(a)pyrene co-treated with benz(a)anthracene] results in increased expression of CYP1A2 mRNA (PMID 37189300)
- [chrysene co-treated with Benzo(a)pyrene] results in increased expression of CYP1A2 mRNA (PMID 37189300)
- Dexmedetomidine promotes the reaction [Benzo(a)pyrene results in increased expression of and results in increased activity of CYP1A2 protein] (PMID 16510159)
- Dexmedetomidine promotes the reaction [Benzo(a)pyrene results in increased expression of CYP1A2 mRNA] (PMID 16510159)
- Guanethidine inhibits the reaction [Benzo(a)pyrene results in increased activity of CYP1A2 protein] (PMID 16510159)
- INS1 protein inhibits the reaction [Benzo(a)pyrene results in increased expression of CYP1A2 mRNA] (PMID 26466350)
- lead nitrate inhibits the reaction [Benzo(a)pyrene results in increased expression of CYP1A2 protein] (PMID 8902619)
- Oxygen inhibits the reaction [Benzo(a)pyrene results in increased expression of CYP1A2 mRNA] (PMID 24657529)
- Phenylephrine promotes the reaction [Benzo(a)pyrene results in increased expression of CYP1A2 mRNA] (PMID 16510159)
- Phenylephrine promotes the reaction [Benzo(a)pyrene results in increased expression of CYP1A2 protein] (PMID 16510159)
- Prazosin inhibits the reaction [Phenylephrine promotes the reaction [Benzo(a)pyrene results in increased expression of CYP1A2 mRNA]] (PMID 16510159)
- Prazosin promotes the reaction [Benzo(a)pyrene results in increased expression of CYP1A2 mRNA] (PMID 16510159)
- Prazosin promotes the reaction [Benzo(a)pyrene results in increased expression of CYP1A2 protein] (PMID 16510159)
- Reserpine promotes the reaction [Benzo(a)pyrene results in increased expression of and results in increased activity of CYP1A2 protein] (PMID 16510159)
- Reserpine promotes the reaction [Benzo(a)pyrene results in increased expression of CYP1A2 mRNA] (PMID 16510159)
- [Reserpine results in decreased abundance of Catecholamines] promotes the reaction [Benzo(a)pyrene results in increased expression of and results in increased activity of CYP1A2 protein] (PMID 16510159)
- [Reserpine results in decreased abundance of Catecholamines] promotes the reaction [Benzo(a)pyrene results in increased expression of CYP1A2 mRNA] (PMID 16510159)
- Sulpiride inhibits the reaction [Benzo(a)pyrene results in increased expression of CYP1A2 mRNA] (PMID 26466350)
- Wortmannin inhibits the reaction [INS1 protein inhibits the reaction [Benzo(a)pyrene results in increased expression of CYP1A2 mRNA]] (PMID 26466350)
- 1-(1-methanesulfonylpiperidin-4-yl)-3-(4-trifluoromethoxyphenyl)urea inhibits the reaction [Benzo(a)pyrene results in increased expression of CYP1B1 mRNA] (PMID 21383588)
- 1-(1-methanesulfonylpiperidin-4-yl)-3-(4-trifluoromethoxyphenyl)urea inhibits the reaction [Benzo(a)pyrene results in increased expression of CYP1B1 protein] (PMID 21383588)
- 1,2,5,6-dibenzanthracene affects the reaction [Benzo(a)pyrene affects the expression of CYP1B1 mRNA] (PMID 27099206)
- 1-methylphenanthrene affects the reaction [Benzo(a)pyrene affects the expression of CYP1B1 mRNA] (PMID 27099206)
- 2-methyl-2H-pyrazole-3-carboxylic acid (2-methyl-4-o-tolylazophenyl)amide inhibits the reaction [Benzo(a)pyrene results in increased expression of CYP1B1 mRNA] (PMID 26086121)
- 4-(4-fluorophenyl)-2-(4-hydroxyphenyl)-5-(4-pyridyl)imidazole inhibits the reaction [Benzo(a)pyrene results in increased expression of CYP1B1 protein] (PMID 25233930)
- 4-(4-fluorophenyl)-2-(4-hydroxyphenyl)-5-(4-pyridyl)imidazole inhibits the reaction [TNF protein promotes the reaction [Benzo(a)pyrene results in increased expression of CYP1B1 protein]] (PMID 25233930)
- [benz(a)anthracene co-treated with benzo(b)fluoranthene] promotes the reaction [chrysene promotes the reaction [Benzo(a)pyrene results in increased expression of CYP1B1 mRNA]] (PMID 37189300)
- [Benzo(a)pyrene co-treated with Oxygen] affects the expression of CYP1B1 protein (PMID 24657529)
- Benzo(a)pyrene promotes the reaction [TNF protein promotes the reaction [POLR2A protein binds to CYP1B1 promoter]] (PMID 25233930)
- Benzo(a)pyrene promotes the reaction [TNF protein results in increased expression of CYP1B1 mRNA] (PMID 21745554, 25233930)
- Benzo(a)pyrene promotes the reaction [TNF protein results in increased expression of CYP1B1 protein] (PMID 25233930)
- benzo(b)fluoranthene affects the reaction [Benzo(a)pyrene affects the expression of CYP1B1 mRNA] (PMID 27099206)
- [chrysene co-treated with benz(a)anthracene co-treated with benzo(b)fluoranthene] promotes the reaction [Benzo(a)pyrene results in increased expression of CYP1B1 mRNA] (PMID 37189300)
- [chrysene co-treated with benz(a)anthracene] promotes the reaction [Benzo(a)pyrene results in increased expression of CYP1B1 mRNA] (PMID 37189300)
- [chrysene co-treated with Benzo(a)pyrene co-treated with benz(a)anthracene co-treated with benzo(b)fluoranthene] results in increased expression of CYP1B1 mRNA (PMID 37189300)
- [chrysene co-treated with Benzo(a)pyrene co-treated with benz(a)anthracene] results in increased expression of CYP1B1 mRNA (PMID 37189300)
- [chrysene co-treated with Benzo(a)pyrene] results in increased expression of CYP1B1 mRNA (PMID 37189300)
- chrysene inhibits the reaction [Benzo(a)pyrene results in increased expression of CYP1B1 mRNA] (PMID 15315710)
- chrysene promotes the reaction [Benzo(a)pyrene results in increased expression of CYP1B1 mRNA] (PMID 37189300)
- CYP1B1 affects the metabolism of Benzo(a)pyrene (PMID 24025706)
- dibenzo(a,l)pyrene affects the reaction [Benzo(a)pyrene affects the expression of CYP1B1 mRNA] (PMID 27099206)
- Dichlororibofuranosylbenzimidazole inhibits the reaction [Benzo(a)pyrene promotes the reaction [TNF protein results in increased expression of CYP1B1 mRNA]] (PMID 25233930)
- Dichlororibofuranosylbenzimidazole inhibits the reaction [Benzo(a)pyrene promotes the reaction [TNF protein results in increased expression of CYP1B1 protein]] (PMID 25233930)
- EGF protein promotes the reaction [Benzo(a)pyrene results in increased expression of CYP1B1 mRNA] (PMID 25233930)
- EGF protein promotes the reaction [Benzo(a)pyrene results in increased expression of CYP1B1 protein] (PMID 25233930)
- Ethinyl Estradiol inhibits the reaction [Benzo(a)pyrene results in increased expression of CYP1B1 mRNA] (PMID 29649501)
- fluoranthene affects the reaction [Benzo(a)pyrene affects the expression of CYP1B1 mRNA] (PMID 27099206)
- N-(2-(4-bromocinnamylamino)ethyl)-5-isoquinolinesulfonamide inhibits the reaction [Benzo(a)pyrene results in increased expression of CYP1B1 protein] (PMID 25233930)
- N-(2-(4-bromocinnamylamino)ethyl)-5-isoquinolinesulfonamide inhibits the reaction [TNF protein promotes the reaction [Benzo(a)pyrene results in increased expression of CYP1B1 protein]] (PMID 25233930)
- Tetrachlorodibenzodioxin promotes the reaction [Benzo(a)pyrene results in increased expression of CYP1B1 protein] (PMID 16198082)
- TNF promotes the reaction [Benzo(a)pyrene results in increased expression of CYP1B1 mRNA] (PMID 25233930)
- TNF promotes the reaction [Benzo(a)pyrene results in increased expression of CYP1B1 protein] (PMID 25233930)
- TNF protein promotes the reaction [Benzo(a)pyrene results in increased expression of CYP1B1 mRNA] (PMID 21745554)
- TNF protein promotes the reaction [Benzo(a)pyrene results in increased expression of CYP1B1 protein] (PMID 21745554)
- [3-xylene results in decreased activity of CYP2B1 protein] which affects the metabolism of Benzo(a)pyrene (PMID 1949897)
- [Phenobarbital co-treated with Benzo(a)pyrene] results in increased expression of CYP2B1 mRNA (PMID 25489928)
- 1-(1-methanesulfonylpiperidin-4-yl)-3-(4-trifluoromethoxyphenyl)urea inhibits the reaction [Benzo(a)pyrene results in increased expression of CYP4F4 mRNA] (PMID 21383588)
- 1-(1-methanesulfonylpiperidin-4-yl)-3-(4-trifluoromethoxyphenyl)urea inhibits the reaction [Benzo(a)pyrene results in increased expression of CYP4F5 mRNA] (PMID 21383588)
- [Benzo(a)pyrene co-treated with perfluorooctane sulfonic acid] results in increased expression of DHCR24 mRNA (PMID 39423996)
- [Benzo(a)pyrene co-treated with perfluorooctane sulfonic acid] results in increased expression of DHCR7 mRNA (PMID 39423996)
- ramelteon inhibits the reaction [Benzo(a)pyrene results in increased expression of DNM1L protein] (PMID 35940284)
- [Benzo(a)pyrene co-treated with 1,2,5,6-dibenzanthracene] affects the expression of DUSP1 mRNA (PMID 18711122)
- [Benzo(a)pyrene co-treated with 1,2,5,6-dibenzanthracene] affects the expression of EHHADH mRNA (PMID 18711122)
- Benzo(a)pyrene promotes the reaction [sodium arsenite results in increased expression of ENO1 protein] (PMID 16456883)
- sodium arsenite promotes the reaction [Benzo(a)pyrene results in increased expression of ENO1 protein] (PMID 16456883)
- [Benzo(a)pyrene co-treated with TNF protein] results in increased expression of EPHX1 mRNA (PMID 24025706)
- 1-(1-methanesulfonylpiperidin-4-yl)-3-(4-trifluoromethoxyphenyl)urea inhibits the reaction [Benzo(a)pyrene results in increased activity of EPHX2 protein] (PMID 21383588)
- Glycyrrhizic Acid inhibits the reaction [Benzo(a)pyrene results in decreased activity of EPHX2 protein] (PMID 22051199)
- Benzo(a)pyrene affects the reaction [Ethinyl Estradiol results in decreased expression of ESR1 protein] (PMID 17583486)
- [Sulfur Dioxide co-treated with Benzo(a)pyrene] results in increased expression of FOS mRNA (PMID 19408242)
- [Sulfur Dioxide co-treated with Benzo(a)pyrene] results in increased expression of FOS protein (PMID 19408242)
- Benzo(a)pyrene affects the reaction [Sulpiride results in decreased expression of GH1 protein] (PMID 26466350)
- 6-methoxy-8-((2-furanylmethyl)amino)-4-methyl-5-(3-trifluoromethylphenyloxy)quinoline inhibits the reaction [Benzo(a)pyrene results in decreased expression of GJA1 protein] (PMID 31568845)
- Benzo(a)pyrene inhibits the reaction [bisindolylmaleimide I results in increased expression of GJA1 protein] (PMID 34283317)
- Benzo(a)pyrene promotes the reaction [Chir 99021 results in decreased expression of GJA1 mRNA] (PMID 34283317)
- bisindolylmaleimide I inhibits the reaction [Benzo(a)pyrene results in decreased expression of GJA1 protein] (PMID 34283317)
- Chir 99021 promotes the reaction [Benzo(a)pyrene results in decreased expression of GJA1 mRNA] (PMID 34283317)
- Chir 99021 promotes the reaction [Benzo(a)pyrene results in decreased expression of GJA1 protein] (PMID 34283317)
- Cycloheximide promotes the reaction [Benzo(a)pyrene results in decreased expression of GJA1 protein] (PMID 34283317)
- Lycopene inhibits the reaction [Benzo(a)pyrene results in decreased expression of GJA1 protein] (PMID 31568845)
- Benzo(a)pyrene promotes the reaction [Dibutyl Phthalate results in increased expression of GPT protein] (PMID 35378083)
- Dibutyl Phthalate promotes the reaction [Benzo(a)pyrene results in increased expression of GPT protein] (PMID 35378083)
- [Benzo(a)pyrene co-treated with Dibutyl Phthalate] results in increased expression of GSDMD mRNA (PMID 36592837)
- [Benzo(a)pyrene co-treated with Dibutyl Phthalate] results in increased expression of GSDMD protein (PMID 36592837)
- GSK3A protein affects the reaction [Benzo(a)pyrene results in decreased expression of MYC protein] (PMID 22100782)
- GSK3A protein affects the reaction [Benzo(a)pyrene results in increased expression of HK2 mRNA] (PMID 22100782)
- GSK3A protein affects the susceptibility to Benzo(a)pyrene (PMID 22100782)
- GSK3B protein affects the reaction [Benzo(a)pyrene results in increased expression of HK2 mRNA] (PMID 22100782)
- Benzo(a)pyrene promotes the reaction [Dibutyl Phthalate results in increased expression of HES1 mRNA] (PMID 35378083)
- Benzo(a)pyrene promotes the reaction [Dibutyl Phthalate results in increased expression of HES1 protein] (PMID 35378083)
- Dibutyl Phthalate promotes the reaction [Benzo(a)pyrene results in increased expression of HES1 mRNA] (PMID 35378083)
- Dibutyl Phthalate promotes the reaction [Benzo(a)pyrene results in increased expression of HES1 protein] (PMID 35378083)
- [IL27 protein co-treated with IFNL3 protein] inhibits the reaction [Benzo(a)pyrene results in increased expression of HIF1A mRNA] (PMID 34999049)
- HK2 protein affects the susceptibility to Benzo(a)pyrene (PMID 22100782)
- MYC protein inhibits the reaction [Benzo(a)pyrene affects the localization of HK2 protein] (PMID 22100782)
- Acetylcysteine inhibits the reaction [Benzo(a)pyrene results in decreased expression of HMGCR mRNA] (PMID 19931295)
- alpha-naphthoflavone inhibits the reaction [Benzo(a)pyrene results in decreased expression of HMGCR mRNA] (PMID 19931295)
- alpha-naphthoflavone inhibits the reaction [Benzo(a)pyrene results in decreased expression of HMGCR protein] (PMID 19931295)
- Thiourea inhibits the reaction [Benzo(a)pyrene results in decreased expression of HMGCR mRNA] (PMID 19931295)
- Thiourea inhibits the reaction [Benzo(a)pyrene results in decreased expression of HMGCR protein] (PMID 19931295)
- [Benzo(a)pyrene co-treated with perfluorooctane sulfonic acid] results in increased expression of HMGCS1 mRNA (PMID 39423996)
- 1-(1-methanesulfonylpiperidin-4-yl)-3-(4-trifluoromethoxyphenyl)urea inhibits the reaction [Benzo(a)pyrene results in increased expression of HMOX1 mRNA] (PMID 21383588)
- [Sulfur Dioxide co-treated with Benzo(a)pyrene] results in increased expression of HRAS mRNA (PMID 19408242)
- [Sulfur Dioxide co-treated with Benzo(a)pyrene] results in increased expression of HRAS protein (PMID 19408242)
- Sulfur Dioxide promotes the reaction [Benzo(a)pyrene results in increased expression of HRAS mRNA] (PMID 20064080)
- Sulfur Dioxide promotes the reaction [Benzo(a)pyrene results in increased expression of HRAS protein] (PMID 20064080)
- [Benzo(a)pyrene co-treated with 1,2,5,6-dibenzanthracene] affects the expression of HSD11B1 mRNA (PMID 18711122)
- [Benzo(a)pyrene co-treated with benzo(b)fluoranthene] affects the expression of HSD11B1 mRNA (PMID 18711122)
- [Benzo(a)pyrene co-treated with dibenzo(a,l)pyrene] affects the expression of HSD11B1 mRNA (PMID 18711122)
- [Benzo(a)pyrene co-treated with perfluorooctane sulfonic acid] results in increased expression of HSD17B8 mRNA (PMID 39423996)
- Sulpiride inhibits the reaction [Benzo(a)pyrene results in increased expression of HSP90AA1 mRNA] (PMID 26466350)
- Benzo(a)pyrene promotes the reaction [sodium arsenite results in increased expression of HSP90AB1 protein] (PMID 16456883)
- sodium arsenite promotes the reaction [Benzo(a)pyrene results in increased expression of HSP90AB1 protein] (PMID 16456883)
- Dactinomycin inhibits the reaction [Benzo(a)pyrene results in increased expression of HSPA5 mRNA] (PMID 17915553)
- [Nicotine co-treated with Benzo(a)pyrene] results in decreased expression of HTR2A protein (PMID 30247698)
- [Benzo(a)pyrene co-treated with 1,2,5,6-dibenzanthracene] affects the expression of ID1 mRNA (PMID 18711122)
- [Benzo(a)pyrene co-treated with benzo(b)fluoranthene] affects the expression of ID1 mRNA (PMID 18711122)
- [Benzo(a)pyrene co-treated with dibenzo(a,l)pyrene] affects the expression of ID1 mRNA (PMID 18711122)
- [Benzo(a)pyrene co-treated with fluoranthene] affects the expression of ID1 mRNA (PMID 18711122)
- IFNL3 protein inhibits the reaction [Benzo(a)pyrene results in increased expression of IL1B protein] (PMID 34999049)
- IFNL3 protein inhibits the reaction [Benzo(a)pyrene results in increased expression of NLRP3 protein] (PMID 34999049)
- IFNL3 protein inhibits the reaction [Benzo(a)pyrene results in increased expression of PYCARD protein] (PMID 34999049)
- IFNL3 protein inhibits the reaction [Benzo(a)pyrene results in increased phosphorylation of MAPK1 protein] (PMID 34999049)
- IFNL3 protein inhibits the reaction [Benzo(a)pyrene results in increased phosphorylation of MAPK3 protein] (PMID 34999049)
- [IL27 protein co-treated with IFNL3 protein] inhibits the reaction [Benzo(a)pyrene results in decreased expression of PPARG protein] (PMID 34999049)
- [IL27 protein co-treated with IFNL3 protein] inhibits the reaction [Benzo(a)pyrene results in increased activity of MPO protein] (PMID 34999049)
- [IL27 protein co-treated with IFNL3 protein] inhibits the reaction [Benzo(a)pyrene results in increased expression of IL17A mRNA] (PMID 34999049)
- [IL27 protein co-treated with IFNL3 protein] inhibits the reaction [Benzo(a)pyrene results in increased expression of IL18 mRNA] (PMID 34999049)
- [IL27 protein co-treated with IFNL3 protein] inhibits the reaction [Benzo(a)pyrene results in increased expression of IL1B protein] (PMID 34999049)
- [IL27 protein co-treated with IFNL3 protein] inhibits the reaction [Benzo(a)pyrene results in increased expression of IL6 protein] (PMID 34999049)
- [IL27 protein co-treated with IFNL3 protein] inhibits the reaction [Benzo(a)pyrene results in increased expression of NLRP3 protein] (PMID 34999049)
- [IL27 protein co-treated with IFNL3 protein] inhibits the reaction [Benzo(a)pyrene results in increased expression of PYCARD protein] (PMID 34999049)
- [IL27 protein co-treated with IFNL3 protein] inhibits the reaction [Benzo(a)pyrene results in increased phosphorylation of MAPK1 protein] (PMID 34999049)
- [IL27 protein co-treated with IFNL3 protein] inhibits the reaction [Benzo(a)pyrene results in increased phosphorylation of MAPK3 protein] (PMID 34999049)
- [Benzo(a)pyrene co-treated with Dibutyl Phthalate] results in increased expression of IL18 mRNA (PMID 36592837)
- [Benzo(a)pyrene co-treated with Dibutyl Phthalate] results in increased expression of IL18 protein (PMID 36592837)
- IL27 protein inhibits the reaction [Benzo(a)pyrene results in increased expression of IL18 mRNA] (PMID 34999049)
- [Benzo(a)pyrene co-treated with Dibutyl Phthalate] results in increased expression of IL1B mRNA (PMID 36592837)
- [Benzo(a)pyrene co-treated with Dibutyl Phthalate] results in increased expression of IL1B protein (PMID 36592837)
- [Benzo(a)pyrene co-treated with Dibutyl Phthalate] results in increased secretion of IL1B protein (PMID 20655936)
- Benzo(a)pyrene promotes the reaction [Dibutyl Phthalate results in increased expression of IL1B protein] (PMID 35378083)
- Benzo(a)pyrene promotes the reaction [TNF protein results in increased expression of IL1B mRNA] (PMID 21745554)
- Dibutyl Phthalate promotes the reaction [Benzo(a)pyrene results in increased expression of IL1B protein] (PMID 35378083)
- IL27 protein inhibits the reaction [Benzo(a)pyrene results in decreased expression of NFKBIA protein] (PMID 34999049)
- IL27 protein inhibits the reaction [Benzo(a)pyrene results in increased activity of MPO protein] (PMID 34999049)
- IL27 protein inhibits the reaction [Benzo(a)pyrene results in increased expression of IL6 protein] (PMID 34999049)
- IL27 protein inhibits the reaction [Benzo(a)pyrene results in increased expression of NLRP3 protein] (PMID 34999049)
- IL27 protein inhibits the reaction [Benzo(a)pyrene results in increased expression of PYCARD protein] (PMID 34999049)
- IL27 protein inhibits the reaction [Benzo(a)pyrene results in increased phosphorylation of MAPK1 protein] (PMID 34999049)
- IL27 protein inhibits the reaction [Benzo(a)pyrene results in increased phosphorylation of MAPK3 protein] (PMID 34999049)
- 4-(4-fluorophenyl)-2-(4-hydroxyphenyl)-5-(4-pyridyl)imidazole inhibits the reaction [[TNF protein co-treated with Benzo(a)pyrene] results in increased expression of IL6 protein] (PMID 21745554)
- Benzo(a)pyrene promotes the reaction [TNF protein results in increased expression of IL6 mRNA] (PMID 21745554)
- [Sulpiride co-treated with Benzo(a)pyrene] results in decreased expression of INS1 protein (PMID 26466350)
- Benzo(a)pyrene promotes the reaction [Dibutyl Phthalate results in increased expression of JAG1 mRNA] (PMID 35378083)
- Benzo(a)pyrene promotes the reaction [Dibutyl Phthalate results in increased expression of JAG1 protein] (PMID 35378083)
- Dibutyl Phthalate promotes the reaction [Benzo(a)pyrene results in increased expression of JAG1 mRNA] (PMID 35378083)
- Dibutyl Phthalate promotes the reaction [Benzo(a)pyrene results in increased expression of JAG1 protein] (PMID 35378083)
- [Sulfur Dioxide co-treated with Benzo(a)pyrene] results in increased expression of JUN mRNA (PMID 19408242)
- [Sulfur Dioxide co-treated with Benzo(a)pyrene] results in increased expression of JUN protein (PMID 19408242)
- Benzo(a)pyrene promotes the reaction [sodium arsenite results in decreased expression of KRT8 protein] (PMID 16456883)
- sodium arsenite promotes the reaction [Benzo(a)pyrene results in decreased expression of KRT8 protein] (PMID 16456883)
- [Benzo(a)pyrene co-treated with 1,2,5,6-dibenzanthracene] affects the expression of LBP mRNA (PMID 18711122)
- [Benzo(a)pyrene co-treated with dibenzo(a,l)pyrene] affects the expression of LBP mRNA (PMID 18711122)
- Benzo(a)pyrene results in increased expression of and results in increased secretion of LHB protein (PMID 21737371)
- [Benzo(a)pyrene co-treated with Resveratrol] promotes the reaction [MAP1LC3B protein binds to TOMM20 protein] (PMID 32619457)
- Benzo(a)pyrene promotes the reaction [MAP1LC3B protein binds to TOMM20 protein] (PMID 32619457)
- Resveratrol promotes the reaction [Benzo(a)pyrene results in increased lipidation of MAP1LC3B protein] (PMID 32619457)
- Benzo(a)pyrene inhibits the reaction [TNF protein results in increased expression of MAPK1 protein modified form] (PMID 25233930)
- sodium arsenite promotes the reaction [Benzo(a)pyrene results in increased phosphorylation of MAPK1 protein] (PMID 16456883)
- Benzo(a)pyrene inhibits the reaction [TNF protein results in increased expression of MAPK3 protein modified form] (PMID 25233930)
- sodium arsenite promotes the reaction [Benzo(a)pyrene results in increased phosphorylation of MAPK3 protein] (PMID 16456883)
- [Benzo(a)pyrene co-treated with 1,2,5,6-dibenzanthracene] affects the expression of ME1 mRNA (PMID 18711122)
- [Benzo(a)pyrene co-treated with benzo(b)fluoranthene] affects the expression of ME1 mRNA (PMID 18711122)
- [Benzo(a)pyrene co-treated with dibenzo(a,l)pyrene] affects the expression of ME1 mRNA (PMID 18711122)
- [Benzo(a)pyrene co-treated with fluoranthene] affects the expression of ME1 mRNA (PMID 18711122)
- ramelteon inhibits the reaction [Benzo(a)pyrene results in increased expression of MFN2 protein] (PMID 35940284)
- Benzo(a)pyrene promotes the reaction [Dibutyl Phthalate results in decreased expression of MIR34A mRNA] (PMID 35378083)
- Dibutyl Phthalate promotes the reaction [Benzo(a)pyrene results in decreased expression of MIR34A mRNA] (PMID 35378083)
- alpha-naphthoflavone inhibits the reaction [Benzo(a)pyrene results in increased expression of MMP1 mRNA] (PMID 19022365)
- alpha-naphthoflavone inhibits the reaction [Benzo(a)pyrene results in increased expression of MMP2 mRNA] (PMID 19022365)
- alpha-naphthoflavone inhibits the reaction [Benzo(a)pyrene results in increased expression of MMP3 mRNA] (PMID 19022365)
- alpha-naphthoflavone inhibits the reaction [Benzo(a)pyrene results in increased expression of MMP9 mRNA] (PMID 19022365)
- Benzo(a)pyrene results in decreased expression of and affects the localization of MTNR1A protein (PMID 35940284)
- ramelteon inhibits the reaction [Benzo(a)pyrene results in decreased expression of and affects the localization of MTNR1A protein] (PMID 35940284)
- Benzo(a)pyrene results in decreased expression of and affects the localization of MTNR1B protein (PMID 35940284)
- ramelteon inhibits the reaction [Benzo(a)pyrene results in decreased expression of and affects the localization of MTNR1B protein] (PMID 35940284)
- alpha-naphthoflavone inhibits the reaction [Benzo(a)pyrene results in decreased expression of MYC protein] (PMID 22100782)
- Lithium Chloride inhibits the reaction [Benzo(a)pyrene results in decreased expression of MYC protein] (PMID 22100782)
- MYC protein results in decreased susceptibility to Benzo(a)pyrene (PMID 22100782)
- [Sulfur Dioxide co-treated with Benzo(a)pyrene] results in increased expression of MYC mRNA (PMID 19408242)
- [Sulfur Dioxide co-treated with Benzo(a)pyrene] results in increased expression of MYC protein (PMID 19408242)
- Sulfur Dioxide promotes the reaction [Benzo(a)pyrene results in increased expression of MYC mRNA] (PMID 20064080)
- Sulfur Dioxide promotes the reaction [Benzo(a)pyrene results in increased expression of MYC protein] (PMID 20064080)
- Benzo(a)pyrene promotes the reaction [TNF protein results in increased degradation of NFKBIA protein] (PMID 21745554)
- Benzo(a)pyrene promotes the reaction [TNF protein results in increased expression of NFKBIA mRNA] (PMID 21745554)
- Dibutyl Phthalate promotes the reaction [Benzo(a)pyrene results in increased expression of NLRP3 mRNA] (PMID 36592837)
- Dibutyl Phthalate promotes the reaction [Benzo(a)pyrene results in increased expression of NLRP3 protein] (PMID 36592837)
- 2-methyl-2H-pyrazole-3-carboxylic acid (2-methyl-4-o-tolylazophenyl)amide inhibits the reaction [Benzo(a)pyrene results in increased expression of NOS2 protein] (PMID 26086121)
- alpha-naphthoflavone inhibits the reaction [Benzo(a)pyrene results in increased expression of NOS2 protein] (PMID 26086121)
- Benzo(a)pyrene promotes the reaction [Dibutyl Phthalate results in increased expression of NOS2 mRNA] (PMID 35378083)
- Benzo(a)pyrene promotes the reaction [Dibutyl Phthalate results in increased expression of NOS2 protein] (PMID 35378083)
- Benzo(a)pyrene promotes the reaction [TNF protein results in increased expression of NOS2 mRNA] (PMID 21745554)
- Benzo(a)pyrene promotes the reaction [TNF protein results in increased expression of NOS2 protein] (PMID 21745554)
- Dibutyl Phthalate promotes the reaction [Benzo(a)pyrene results in increased expression of NOS2 mRNA] (PMID 35378083)
- Dibutyl Phthalate promotes the reaction [Benzo(a)pyrene results in increased expression of NOS2 protein] (PMID 35378083)
- pifithrin inhibits the reaction [Benzo(a)pyrene results in increased expression of NOS2 protein] (PMID 26086121)
- Benzo(a)pyrene promotes the reaction [Dibutyl Phthalate results in increased expression of NOTCH1 mRNA] (PMID 35378083)
- Benzo(a)pyrene promotes the reaction [Dibutyl Phthalate results in increased expression of NOTCH1 protein] (PMID 35378083)
- Dibutyl Phthalate promotes the reaction [Benzo(a)pyrene results in increased expression of NOTCH1 mRNA] (PMID 35378083)
- Dibutyl Phthalate promotes the reaction [Benzo(a)pyrene results in increased expression of NOTCH1 protein] (PMID 35378083)
- 1-(1-methanesulfonylpiperidin-4-yl)-3-(4-trifluoromethoxyphenyl)urea inhibits the reaction [Benzo(a)pyrene results in increased expression of NPPA mRNA] (PMID 21383588)
